Reaction: O2 + 1,2-Dihydroxyhex-1-en-3-one <-> Formate + 2-Oxopentanoate (SABIO-RK)
MetaNetX Reaction: MNXR172654

Klebsiella oxytoca: acireductone dioxygenase [iron(II)-requiring] (EC 1.13.11.54), mtnD (Q9ZFE7). Source: Mechanistic studies of two dioxygenases in the methionine salvage pathway of Klebsiella pneumoniae (PMID 11371200).
  O2 + 1,2-Dihydroxyhex-1-en-3-one => 2-Oxopentanoate + Formate; cofactor Fe2+; rate law Sequential; recombinant; pH 7.5, 25 °C; Km(1,2-Dihydroxyhex-1-en-3-one) 5.2e-05 M, concentration(unknown compound) 0.001 mg/ml, Km(O2) 4.7e-05 M, Kd(1,2-Dihydroxyhex-1-en-3-one) 5.3e-08 M, kcat 260 s^-1